Lysine degradation in Escherichia coli
Subsystem of Escherichia coli str. B substr. BL21(DE3) (BioModels MODEL2408040002), a genome-scale metabolic model of Escherichia coli. It holds 5 reactions and 8 genes.
The model assigns no subsystems; reactions are grouped by the KEGG pathway of their KEGG reaction, so a group may be only a fragment of its pathway.

1. Lysine 2,3-aminomutase, EC 5.4.3.2
   L-Lysine <-> (3S)-3,6-Diaminohexanoate  (cytosol)
   Genes: epmB

2. Lysine decarboxylase, EC 4.1.1.18
   H+ + L-Lysine -> 1,5-Diaminopentane + CO2  (cytosol)
   Genes: ldcC or cadA

3. Acetyl-CoA C-acetyltransferase, EC 2.3.1.9
   2 Acetyl-CoA <-> Acetoacetyl-CoA + Coenzyme A  (cytosol)
   Genes: fadI or atoB or fadA

4. 3-hydroxyacyl-CoA dehydrogenase (acetoacetyl-CoA), EC 1.1.1.35
   Acetoacetyl-CoA + H+ + Nicotinamide adenine dinucleotide - reduced <-> (S)-3-Hydroxybutanoyl-CoA + Nicotinamide adenine dinucleotide  (cytosol)
   Genes: fadB or fadJ

5. 3-hydroxyacyl-CoA dehydratase (3-hydroxybutanoyl-CoA), EC 4.2.1.150, 4.2.1.17, 4.2.1.55
   (S)-3-Hydroxybutanoyl-CoA <-> Crotonoyl-CoA + H2O  (cytosol)
   Genes: fadJ or fadB